Enzyme: san
Species: Drosophila melanogaster
Database: iPTMnet
Note: the organism is that of the substrates

Substrates (acetylation sites) (1):
- san (separation anxiety): K47 (UniProt); PMID 14653991
